Data on one enzyme class from the literature (BRENDA) (part 3 of 3)
Reaction: acetyl-CoA + L-homoserine = CoA + O-acetyl-L-homoserine

Enzyme: EC 2.3.1.31: homoserine O-acetyltransferase.
Protein in no activity in Corynebacterium glutamicum: no activity by CgHle from Corynebacterium glutamicum, the overall structures confirm the close relatedness to experimentally validated homoserine acetyl transferases, but simultaneously the structures exclude the ability of MekB and CgHle to bind homoserine and acetyl-CoA. Insofar the MekB and CgHle structures suggest dividing the homoserine transacetylase family into subfamilies, namely genuine acetyl transferases and acetyl esterases with MekB and CgHle as constituting members of the latter [Toelzer 2016]
Protein in no activity in Pseudomonas veronii: no activity by MekB from Pseudomonas veronii, Q0MRG5 UniProt ID, the overall structures confirm the close relatedness to experimentally validated homoserine acetyl transferases, but simultaneously the structures exclude the ability of MekB and CgHle to bind homoserine and acetyl-CoA. Insofar the MekB and CgHle structures suggest dividing the homoserine transacetylase family into subfamilies, namely genuine acetyl transferases and acetyl esterases with MekB and CgHle as constituting members of the latter [Toelzer 2016]

References:
[Toelzer 2016] Toelzer, C.; Pal, S.; Watzlawick, H.; Altenbuchner, J.; Niefind, K. A novel esterase subfamily with alpha/beta-hydrolase fold suggested by structures of two bacterial enzymes homologous to L-homoserine O-acetyl transferases (2016), FEBS Lett., 590, 174-184 .